Caption: Proposed working model for the role of WRKY53 in BR signaling and MAPK pathway. WRKY53 is the common substrate of GSK2 and MAPK6, but functions to different degrees in BR- and MAPK-regulated seed size control and leaf angle. A, For leaf angle control, WRKY53 is major target of both BR and MAPK signaling, and WRKY53 cooperate with BZR1. B, For seed size control, GSK2 and WRKY53 mainly regulate cell expansion and minorly regulate cell proliferation, while MAPK6 predominantly regulates cell proliferation and mildly regulates cell expansion, implying that WRKY53 plays a major role in BR-regulated seed size control, and a minor role in MAPK-regulated seed size control.
Paper: WRKY53 integrates classic brassinosteroid signaling and the mitogen-activated protein kinase pathway to regulate rice architecture and seed size. Xiaojie Tian, et al. Plant Cell. 2021 Aug;33(8):2753-2775. PMC8408444, F9
Pathway figure: WRKY53 integrates classic brassinosteroid signaling and the mitogen-activated protein kinase pathway to regulate rice architecture and seed size
